Protein: efc25
Species: Schizosaccharomyces pombe
Database: Gene Ontology annotations (PomBase)
Regulator gene: SPBC336.03, Ras guanine nucleotide exchange factor efc25

Targets (1):
- ras1 (SPAC17H9.09c), GTPase Ras1: target of guanyl-nucleotide exchange factor activity, mutant phenotype, during or as part of establishment or maintenance of cell polarity regulating cell shape, PMID 12052869
